3-hydroxyflavone
Homo sapiens, Comparative Toxicogenomics Database, MeSH C041477

3-hydroxyflavone results in decreased expression of protein:
- EPCAM, FN1, MMP2, PLAU, RHOA, SNAI2, VIM (PMID 27600294)

3-hydroxyflavone results in decreased phosphorylation of protein:
- MAPK1, MAPK3 (PMID 17458902)
- PTK2, SRC (PMID 27600294)

3-hydroxyflavone results in increased expression of mRNA:
- ABCB1, CYP3A4, CYP3A5 (PMID 26238175)

3-hydroxyflavone results in decreased activity of protein:
- CYP1A1, CYP1A2, CYP3A4 (PMID 21053930)

3-hydroxyflavone results in increased activity of protein:
- CYP3A4 (PMID 31756459)

Interactions in context:
- 3-hydroxyflavone binds to and results in decreased activity of CYP1B1 protein (PMID 21053930)
- 3-hydroxyflavone inhibits the reaction [CYP2C9 protein results in increased hydroxylation of Flurbiprofen] (PMID 21053930)
- [3-hydroxyflavone results in increased activity of CYP3A4 protein] which results in increased metabolism of Midazolam (PMID 31756459)
- [[3-hydroxyflavone results in increased activity of CYP3A4 protein] which results in increased metabolism of Midazolam] which results in increased chemical synthesis of 1-hydroxymethylmidazolam (PMID 31756459)
- 3-hydroxyflavone inhibits the reaction [[IGF1 protein co-treated with Estradiol] results in increased expression of JUN protein] (PMID 17458902)
- 3-hydroxyflavone inhibits the reaction [[IGF1 protein co-treated with Estradiol] results in increased phosphorylation of IRS1 protein] (PMID 17458902)
- 3-hydroxyflavone inhibits the reaction [[IGF1 protein co-treated with Estradiol] results in increased phosphorylation of MAPK1 protein] (PMID 17458902)
- 3-hydroxyflavone inhibits the reaction [[IGF1 protein co-treated with Estradiol] results in increased phosphorylation of MAPK3 protein] (PMID 17458902)
- 3-hydroxyflavone promotes the reaction [NCOA1 protein binds to NR1I2 protein] (PMID 26238175)
- 3-hydroxyflavone promotes the reaction [NCOA2 protein binds to NR1I2 protein] (PMID 26238175)
- 3-hydroxyflavone promotes the reaction [NCOA3 protein binds to NR1I2 protein] (PMID 26238175)
- 3-hydroxyflavone binds to and results in increased activity of NR1I2 protein (PMID 26238175)
- 3-hydroxyflavone inhibits the reaction [PKM protein results in increased metabolism of Phosphoenolpyruvate] (PMID 25388478)

Effects on cell and tissue processes:
- 3-hydroxyflavone inhibits the reaction [IGF1 protein promotes the reaction [Estradiol results in increased cell population proliferation]], in MCF-7 Cells (PMID 17458902)
- 3-hydroxyflavone results in decreased cell population proliferation, in Bone Marrow, Cell Line, Tumor (PMID 27600294)
- 3-hydroxyflavone results in decreased cell-substrate adhesion, in Bone and Bones, Cell Line, Tumor (PMID 27600294)
- 3-hydroxyflavone results in decreased cellular metabolic process, in Hep G2 Cells (PMID 31756459)
- 3-hydroxyflavone inhibits the reaction [[IGF1 protein co-treated with Estradiol] results in increased reactive oxygen species biosynthetic process], in MCF-7 Cells (PMID 17458902)
- 3-hydroxyflavone results in decreased wound healing, spreading of cells, in Bone and Bones, Cell Line, Tumor (PMID 27600294)
